JARID2: innate immunity interactions
Curated in InnateDB. Organism: Homo sapiens.

JARID2 interacts with ELAVL1 (physical association; JARID2 rna). anti bait coimmunoprecipitation, epithelial cell, cervical cancer cell line, PMID 19322201
JARID2 interacts with EZH2 (physical association). affinity chromatography technology, PMID 20123894; anti tag coimmunoprecipitation, PMID 20075857; anti bait coimmunoprecipitation, epithelial cell, prostate gland, PMID 24457600; affinity chromatography technology, PMID 24457600
JARID2 interacts with SUZ12 (physical association). affinity chromatography technology, PMID 20123894; anti tag coimmunoprecipitation, PMID 20075857; anti bait coimmunoprecipitation, epithelial cell, prostate gland, PMID 24457600; affinity chromatography technology, PMID 24457600